Drug selectivity
Making Sense of Pharmacology: Inverse Agonism and Functional Selectivity. Kelly A Berg, et al. Int J Neuropsychopharmacol. 2018 Oct;21(10):962-977. PMC6165953, F4

Drug selectivity. (Top) Receptor selectivity is based on differential affinity for different receptor subtypes. Affinity of drugs A and B is reflected by the thickness of the arrows. As shown, drugs A and B have high affinity for the magenta colored receptor and low affinity for the green colored receptor. (Bottom) Functional selectivity is based on differential efficacy of a drug to regulate the activity of various signaling pathways coupled to a single receptor subtype. Signaling selectivity is illustrated as thickness of the arrows between the drug-activated receptor and the cellular signaling pathway. As shown, the selectivity profile for drug A is ERK>ß-arrestin>PLA2>PLC, whereas that for drug B is PLC>ß-arrestin>PLA2>ERK. If PLC signaling led to a therapeutic benefit and/or ERK signaling led to an adverse effect, drug B would be the preferred drug. Abbreviations: ß-arr, ß-arrestin; ERK, extracellular signal-regulated kinase; PLA2, phospholipase A2; PLC, phospholipase C.

Text mining of the figure suggests these Homo sapiens genes: PLA2G6, PLA2G10, PLA2G12B, PLA2G2A, PLA2G4A, PLA2G5, PLA2G12A, PLA2G7, MAPK1, MAPK3, PLA2G2F, PLA2G4D, PLA2G4C, PLCD4, PLA2G2D, PLA2G1B, PLCB1, PLCE1, PLCB2, PLCB3, PLCD1, PLA2G2E, PLCG2, PLA2G2C, PLA2G3, PLCB4, PLCG1, PLCZ1, PLCD3
